MNXR160600: Poly 3 hydroxyalkanoate depolymerase Phenyl C60

Reaction: C60 Medium chaing length phenyl Polyhydroxyalkanoate + H2O = Pre existent Polyhydroxyalkanoate granule + 3 Hydroxy 6 phenylhexanoic acid
Not balanced or not checked.

The same reaction in each source database:
- BiGG PHADPCP60 (Poly 3 hydroxyalkanoate depolymerase Phenyl C60): H+ + Pre existent Polyhydroxyalkanoate granule + 3 Hydroxy 6 phenylhexanoic acid = H2O H2O + C60 Medium chaing length phenyl Polyhydroxyalkanoate
